Organism: Escherichia coli K-12 MG1655
EC: 7.4.2.9
Location: Cell inner membrane; Peripheral membrane protein (Potential)
General function: Involved in nucleotide binding
Specific function: Part of the binding-protein-dependent transport system for dipeptides. Probably responsible for energy coupling to the transport system

## Reactions
Homocarnosine + Adenosine triphosphate + Water => Homocarnosine + Adenosine diphosphate + Phosphate + Hydrogen ion + ADP

## Metabolites
Adenosine triphosphate; ADP; Cysteinylglycine; D-Alanyl-D-alanine; Homocarnosine; Hydrogen ion; L-Prolinylglycine; Phosphate; Water

## Gene Ontology
Function: adenyl nucleotide binding; adenyl ribonucleotide binding; ATP binding; ATPase activity; binding; catalytic activity; hydrolase activity; hydrolase activity, acting on acid anhydrides; hydrolase activity, acting on acid anhydrides, in phosphorus-containing anhydrides; nucleoside binding; nucleoside-triphosphatase activity; nucleotide binding; peptide transporter activity; purine nucleoside binding; pyrophosphatase activity; substrate-specific transporter activity; transporter activity
Process: establishment of localization; peptide transport; transport

## References
PMID 7536291, PMID 9278503, PMID 16738553, PMID 8041620

Protein: Dipeptide transport ATP-binding protein dppD (dppD, b3541, UniProt P0AAG0)